beta-D-galactosyl-(1->4)-N-acetyl-beta-D-glucosaminyl-(1->3)-beta-D-galactosyl-(1->4)-N-acetyl-beta-D-glucosaminyl-(1->3)-beta-D-galactosyl-(1->4)-beta-D-glucosyl-(1<->1')-ceramide (cpd41646) in ModelSEED biochemistry

formula C44H73N3O33R2, charge 0; SMILES *C(=O)N[C@@H](CO[C@@H]1O[C@H](CO)[C@@H](O[C@@H]2O[C@H](CO)[C@H](O)[C@H](O[C@@H]3O[C@H](CO)[C@@H](O[C@@H]4O[C@H](CO)[C@H](O)[C@H](O[C@@H]5O[C@H](CO)[C@@H](O[C@@H]6O[C@H](CO)[C@H](O)[C@H](O)[C@H]6O)[C@H](O)[C@H]5NC(C)=O)[C@H]4O)[C@H](O)[C@H]3NC(C)=O)[C@H]2O)[C@H](O)[C@H]1O)[C@@H](*)O

ChEBI 90357

Formed in:
- UDP-D-galactopyranose + a neolactoside IV(3)-beta-GlcNAc-nLc4Cer <=> UDP + H+ + beta-D-galactosyl-(1->4)-N-acetyl-beta-D-glucosaminyl-(1->3)-beta-D-galactosyl-(1->4)-N-acetyl-beta-D-glucosaminyl-(1->3)-beta-D-galactosyl-(1->4)-beta-D-glucosyl-(1<->1')-ceramide (rxn55280)
Consumed in:
- GDP-beta-L-fucose + beta-D-galactosyl-(1->4)-N-acetyl-beta-D-glucosaminyl-(1->3)-beta-D-galactosyl-(1->4)-N-acetyl-beta-D-glucosaminyl-(1->3)-beta-D-galactosyl-(1->4)-beta-D-glucosyl-(1<->1')-ceramide <=> GDP + H+ + beta-D-galactosyl-(1->4)-N-acetyl-beta-D-glucosaminyl-(1->3)-beta-D-galactosyl-(1->4)-[alpha-L-fucosyl-(1->3)]-N-acetyl-beta-D-glucosaminyl-(1->3)-beta-D-galactosyl-(1->4)-beta-D-glucosyl-(1<->1')-ceramide (rxn52607)
- GDP-beta-L-fucose + beta-D-galactosyl-(1->4)-N-acetyl-beta-D-glucosaminyl-(1->3)-beta-D-galactosyl-(1->4)-N-acetyl-beta-D-glucosaminyl-(1->3)-beta-D-galactosyl-(1->4)-beta-D-glucosyl-(1<->1')-ceramide <=> GDP + H+ + V3Fuc-nLc6Cer (rxn52608)